Organism: Homo sapiens

Regulation collected from pathway and interaction resources:
- Transcription factors without a cited paper, each regulates transcription of [this gene product]: ATF1 [ARACNe-GTEx, HOCOMOCO, JASPAR, RegNetwork, TRED, DoRothEA confidence B]

Intercellular roles and location: cell surface, extracellular, plasma membrane transmembrane, receptor, transmembrane

Target: TSPAN31
Identifier: Q12999
Protein name: Tetraspanin-31